ROS involved in cardiovascular disease along with the potential pathways and other factors that regulate the production of ROS
The role of ginseng and ginsenosides in ROS and cardiovascular disease. Ajay Vijayakumar, et al. J Ginseng Res. 2026 Jan;50(1). PMC12805542, F2

Role of ROS involved in cardiovascular disease along with the potential pathways and other factors that regulate the production of ROS. Abbreviation; Protein kinase R-like ER Kinase (PERK), phosphoinositide3-kinase (PI3K), mitogen-activated protein kinases (MAPK), sirtuin1 (SIRT1), nuclear factor kappa B (NF-κB), nuclear factor erythroid 2-related factor 2 (nrf2), kelch-like ECH-associated protein 1 (keap1), reactive oxygen species (ROS), glutathione peroxidase (GPx), superoxide dismutase (SOD), antioxidant response element (ARE), nicotinamide adenine dinucleotide phosphate hydrogen (NADPH)

Text mining of the figure suggests these Homo sapiens genes: EIF2AK3, MAPK1, MAPK3, MAPK11, MAPK12, MAPK13, MAPK14, MAPK8, MAPK9, MAPK10, DECR1, GABPA, NFE2L2, SIRT1, NFKB1, SOD1, SOD2, SOD3, GPX1, GPX2, GPX3, GPX4, GPX5, GPX6, GPX7, GPX8
